MNXR201712: methoxylated aromatic compound--corrinoid protein Co-methyltransferase

Reaction: Co(I)-[methoxylated-aromatic-compound-specific corrinoid protein] + guaiacol = methyl-Co(III)-[methoxylated-aromatic-compound-specific corrinoid protein] + catechol
Not balanced or not checked.
Compounds:
- Co(I)-[methoxylated-aromatic-compound-specific corrinoid protein] (MNXM1563373; rheaG:18101)
- guaiacol (MNXM731226; chebi:28591), C7H8O2, charge 0, SMILES COC1=CC=CC=C1O
- methyl-Co(III)-[methoxylated-aromatic-compound-specific corrinoid protein] (MNXM1563374; rheaG:18102)
- catechol (MNXM731896; chebi:18135), C6H6O2, charge 0, SMILES OC1=CC=CC=C1O
EC numbers: 2.1.1.382 (methoxylated aromatic compound--corrinoid protein Co-methyltransferase)

The same reaction in each source database:
- Rhea 72339: guaiacol + Co(I)-[methoxylated-aromatic-compound-specific corrinoid protein] + H(+) = methyl-Co(III)-[methoxylated-aromatic-compound-specific corrinoid protein] + catechol
